chlorosphaerolactylate D, chlorosphaerolactylate A, chlorosphaerolactylate B, chlorosphaerolactylate C biosynthetic gene cluster from Sphaerospermopsis sp. LEGE 00249 (MIBiG BGC0002480)

Organism: Sphaerospermopsis sp. LEGE 00249 (NCBI taxon 1380707)
Biosynthetic class: PKS; NRPS, Type I
Locus: JACJUZ010000001.1, positions 181000-197519
Annotation: completeness unknown, quality questionable.

Compounds
- chlorosphaerolactylate D: SMILES CC(OC(=O)CCCCC(Cl)CCCCCC(Cl)Cl)C(=O)O; database ids npatlas:NPA029291
- chlorosphaerolactylate A: SMILES C[C@H](OC(=O)CCCCC(Cl)CCCCCCCl)C(=O)O; database ids npatlas:NPA029292
- chlorosphaerolactylate B: SMILES CC(OC(=O)CCCCCCCCCCCCl)C(=O)O; database ids npatlas:NPA029293
- chlorosphaerolactylate C: SMILES CCCCCCC(Cl)CCCCC(=O)OC(C)C(=O)O; database ids npatlas:NPA029294

Genes, in cluster order
- clyF (H5968_00850, MBC5793737.1): non-ribosomal peptide synthetase (depsipeptide synthetase). predicted role: biosynthetic; domain order Condensation_LCL - CAL_domain - PKS_KR - PCP - Thioesterase
- clyE (H5968_00855, MBC5793765.1): polyketide synthase. predicted role: biosynthetic; domain order PKS_KS(Hybrid-KS) - PKS_AT - PKS_DH2 - PKS_PP
- clyD (H5968_00865, MBC5793738.1): dimetal-carboxylate halogenase
- clyC (H5968_00870, MBC5793739.1): dimetal-carboxylate halogenase
- clyB (H5968_00875, MBC5793740.1): acyl carrier protein. predicted role: biosynthetic, additional; domain order ACP
- clyA (H5968_00880, MBC5793764.1): fatty acyl-AMP ligase. predicted role: biosynthetic, additional; domain order CAL_domain

References: PMID 33444023, doi:10.1021/acs.jnatprod.0c00950